Pathway figure: Combinatorial antitumor effect of HDACs and the PI3K-Akt-mTOR pathway inhibition in a Pten deficient model of prostate cancer
Paper: Combinatorial antitumor effect of HDACs and the PI3K-Akt-mTOR pathway inhibition in a Pten deficient model of prostate cancer. Leigh Ellis, et al. Oncotarget. 2013 Dec;4(12):2225-2236. PMC3926822, Figure 7

Caption: Combination treatment of BEZ235 with panobinostat maintains/increases DNA double strand breaks as indicated by ɣ-H2AX. Further, combination treatment results in a superior suppression of the DNA damage response pathway mediated through ATM-Akt-Erk1/2. Overall, combination therapy creates an imbalance between DNA damage and DNA damage response generating greater therapeutic efficacy.
